Choline (cpd00098) in ModelSEED biochemistry

formula C5H14NO, charge 1, mass 104.0; SMILES C[N+](C)(C)CCO; InChIKey OEYIOHPDSNJKLS-UHFFFAOYSA-N

Synonyms: (2-hydroxyethyl)trimethylammonium; 2-hydroxy-N,N,N-trimethylethanaminium; Bilineurine; CHOLINE ION; N,N,N-trimethylethanol-ammonium; N-trimethylethanolamine; trimethylethanolamine

KEGG C00114; MetaCyc CHOLINE; ChEBI 15354; BiGG chol

Formed in:
- H2O + Acetylcholine => Acetate + H+ + Choline (rxn00754, EC 3.1.1.7, 3.1.1.8)
- H2O + Choline sulfate <=> Sulfate + H+ + Choline (rxn00756, EC 3.1.6.6)
- H2O + Acylcholine <=> Carboxylic acid + Choline (rxn00757, EC 3.1.1.8)
- H2O + Glycerophosphocholine => H+ + Glycerol-3-phosphate + Choline (rxn00758, EC 3.1.4.2, 3.1.4.46)
- H2O + Sinapine => H+ + Choline + Sinapate (rxn01714, EC 3.1.1.49)
- H2O + Sphingomyelin <=> H+ + Choline + Ceramide phosphate (rxn01845, EC 3.1.4.41)
- D-Glucose + Sinapine <=> Choline + 1-O-Sinapoyl-beta-D-glucose (rxn02207, EC 2.3.1.91)
- H2O + Phosphocholine <=> Phosphate + Choline (rxn04684, EC 3.1.3.75)
- H2O [inside] + ATP [inside] + Choline [outside] => ADP [inside] + Phosphate [inside] + H+ [inside] + Choline [inside] (rxn05159)
- H2O + Lecithin <=> H+ + Choline + 1,2-diacyl-sn-glycerol 3-phosphate (rxn05963, EC 3.1.4.4)
- L-Serine + Lecithin <=> Choline + ps_BS (rxn07255)
- H+ [outside] + Choline [outside] <=> H+ [inside] + Choline [inside] (rxn08213)
- Choline [inside] <=> Choline [outside] (rxn08214)
- H+ [outside] + Choline [third compartment] <=> H+ [inside] + Choline [inside] (rxn12380)
- H2O + 0.01 Lecithin <=> Choline + 0.01 Phosphatidate, yeast-specific (rxn13384)
- beta-D-Glucose + Sinapine <=> Choline + 1-O-Sinapoyl-beta-D-glucose (rxn15389, EC 2.3.1.91)
- Sinapine + alpha-D-Glucose <=> Choline + 1-O-Sinapoyl-beta-D-glucose (rxn15390, EC 2.3.1.91)
- Choline [outside] + Na+ [outside] <=> Choline [inside] + Na+ [inside] (rxn19034)
- H2O + Acylcholines <=> Choline + Carboxylates (rxn19303, EC 3.1.1.8)
- H2O + Lecithin <=> H+ + Choline + L-PHOSPHATIDATE (rxn20542, EC 3.1.4.4)
- L-Serine + Lecithin <=> Choline + L-1-PHOSPHATIDYL-SERINE (rxn20991, EC 2.7.8.-)
- H2O + Sphingomyelins <=> H+ + Choline + Ceramide phosphate (rxn27210, EC 3.1.4.41)
- H2O => Glycerol-3-phosphate + Choline (rxn30131)
- H2O + Lecithin <=> Choline + 12dag3p_BS (rxn30197)
- Sinapine => Choline + Sinapate (rxn31077)
- Acetaldehyde + (CH3)3N => Choline (rxn40127, EC 4.3.99.4)
- H2O + 1-Alkenylglycerophosphocholine <=> H+ + Choline + 1-Alkenyl-phosphoglycerol (rxn40531, EC 3.1.4.39)
- 2 H+ + Betaine aldehyde + 2 e- <=> Choline (rxn41096)
- CoA => Acetyl-CoA + Choline (rxn42256, EC 2.3.1.6)
- H+ [outside] + Choline [inside] <=> H+ [inside] + Choline [outside] (rxn43355)
- D-Glucose => Choline + 1-O-Sinapoyl-beta-D-glucose (rxn43907, EC 2.3.1.91)
- ADP + H+ => ATP + Choline (rxn48239, EC 2.7.1.32)
- H2O + a 1,2-diacyl-sn-glycero-3-phosphocholine <=> H+ + Choline + a 1,2-diacyl-sn-glycero-3-phosphate (rxn48908)
- H2O + Acylcholine <=> Choline + a carboxylate (rxn49443)
- H2O + 1-Oleoylglycerophosphocholine => H+ + Choline + 1-Acyl-sn-glycerol 3-phosphate (rxn50903)
- H2O + Sphingosyl-phosphocholine => H+ + Choline + Sphingosine 1-phosphate (rxn50904)
- H2O + 1-Palmitoylglycerophosphocholine => H+ + Choline + 1-Palmitoylglycerol 3-phosphate (rxn50916)
- H2O + 1-18:0-lysoPC => H+ + Choline + 1-octadecanoyl-sn-glycerol 3-phosphate (rxn50917)
- H2O + 1-14:0-2-lysophosphatidylcholine => H+ + Choline + 1-tetradecanoyl-sn-glycerol 3-phosphate (rxn50918)
- H2O + 1-dodecanoyl-sn-glycero-3-phosphocholine => H+ + Choline + 1-dodecanoyl-sn-glycerol 3-phosphate (rxn50920)
- H2O + a 1-acyl-sn-glycero-3-phosphocholine <=> H+ + Choline + 1-Acyl-sn-glycerol 3-phosphate (rxn50921)
- H2O + 1-Alkyl-sn-glycero-3-phosphocholine <=> H+ + Choline + 1-O-alkyl-sn-glycero-3-phosphate (rxn51089)
- H2O + 1-decanoyl-sn-glycero-3-phosphocholine => H+ + Choline + 1-decanoyl-sn-glycero-3-phosphate (rxn51325)
- H2O + 1-Linoleoylglycerophosphocholine => H+ + Choline + 1-(9Z,12Z)-octadecadienoyl-sn-glycero-3-phosphate (rxn51326)
- H2O + 1-(5Z,8Z,11Z,14Z-eicosatetraenoyl)-sn-glycero-3-phosphocholine => H+ + Choline + 1-(5Z,8Z,11Z,14Z-eicosatetraenoyl)-sn-glycero-3-phosphate (rxn51327)
- H2O + 1-O-hexadecyl-sn-glycero-3-phosphocholine => H+ + Choline + 1-O-hexadecyl-sn-glycero-3-phosphate (rxn51328)
- H2O + 2-(5Z,8Z,11Z,14Z)-eicosatetraenoyl-sn-glycero-3-phosphocholine => H+ + Choline + 2-(5Z,8Z,11Z,14Z-eicosatetraenoyl)-sn-glycero-3-phosphate (rxn51384)
- H2O + 1-hexanoyl-sn-glycero-3-phosphocholine => H+ + Choline + 1-hexanoyl-sn-glycero-3-phosphate (rxn51386)
- H2O + 1,2-didecanoyl-sn-glycero-3-phosphocholine => H+ + Choline + 1,2-didecanoyl-sn-glycero-3-phosphate (rxn51388)
- H2O + 1,2-dioctanoyl-sn-glycero-3-phosphocholine => H+ + Choline + 1,2-dioctanoyl-sn-glycero-3-phosphate (rxn51389)
- H2O + 1-Alkenylglycerophosphocholine <=> H+ + Choline + 1-(1-Alkenyl)-sn-glycero-3-phosphate (rxn51408)
- H2O + 1-O-(9Z-octadecenyl)-sn-glycero-3-phosphocholine => H+ + Choline + 1-O-(9Z-octadecenyl)-sn-glycero-3-phosphate (rxn51422)
- H2O + a 2-acyl-sn-glycero-3-phosphocholine <=> H+ + Choline + 2-Acyl-sn-glycerol 3-phosphate (rxn51429)
- Ethanol + a 1,2-diacyl-sn-glycero-3-phosphocholine <=> Choline + 1,2-diacyl-sn-glycero-3-phosphoethanol (rxn51982)
- H2O + 1,2-dihexadecanoyl-sn-glycero-3-phosphocholine => H+ + Choline + dipalmitoyl phosphatidate (rxn51983)
- L-Serine + a 1,2-diacyl-sn-glycero-3-phosphocholine <=> Choline + L-1-PHOSPHATIDYL-SERINE (rxn52020)
- 1-14:0-2-lysophosphatidylcholine <=> Choline + 1-tetradecanoyl-sn-glycero-2,3-cyclic phosphate (rxn54896)
- 1-octanoyl-sn-glycero-3-phosphocholine <=> Choline + 1-octanoyl-sn-glycero-2,3-cyclic phosphate (rxn54898)
- N-hexanoyl-sphing-4-enine-1-phosphocholine <=> Choline + N-(hexanoyl)-sphing-4-enine-1,3-cyclic phosphate (rxn54900)
- N-(dodecanoyl)-sphing-4-enine-1-phosphocholine <=> Choline + N-dodecanoyl-sphing-4-enine-1,3-cyclic phosphate (rxn54904)
- an N-(acyl)-sphingosylphosphocholine <=> Choline + an N-(acyl)-sphingosyl-1,3-cyclic phosphate (rxn54907)
- 1-Palmitoylglycerophosphocholine <=> Choline + 1-hexadecanoyl-sn-glycero-2,3-cyclic phosphate (rxn54908)
- a 1-acyl-sn-glycero-3-phosphocholine <=> Choline + a 1-acyl-sn-glycero-2,3-cyclic phosphate (rxn54914)
- 2 H+ [inside] + Betaine aldehyde [inside] + 2 e- [outside] <=> Choline [inside] (rxn59199)
- H2O + 1-acyl-2-(5Z,8Z,11Z,14Z-eicosatetraenoyl)-sn-glycero-3-phosphocholine <=> H+ + Choline + a 1-acyl-2-(5Z,8Z,11Z,14Z)-eicosatetraenoyl-sn-glycero-3-phosphate (rxn59550)
Consumed in:
- O2 + 2 Choline => 2 H2O + 2 Betaine aldehyde (rxn00032, EC 1.1.3.17)
- ATP + Choline <=> ADP + H+ + Phosphocholine (rxn00751, EC 2.7.1.32)
- O2 + Choline => H2O2 + Betaine aldehyde (rxn00752, EC 1.1.3.17)
- Acetyl-CoA + Choline <=> CoA + Acetylcholine (rxn00753, EC 2.3.1.6)
- 3-phosphoadenylylsulfate + Choline <=> Adenosine 3-5-bisphosphate + H+ + Choline sulfate (rxn00755, EC 2.8.2.6)
- Choline + A <=> Betaine aldehyde + AH2 (rxn05921, EC 1.1.99.1)
- O2 + 2 H+ + Choline + 2 Reducedferredoxin <=> H2O + Betaine aldehyde hydrate + 2 Oxidizedferredoxin (rxn06954, EC 1.14.15.7)
- Choline + CDP-diacylglycerol <=> CMP + H+ + Lecithin (rxn06971, EC 2.7.8.24)
- Choline + Plasmenylethanolamine <=> Aminoethanol + Plasmenylcholine (rxn07263, EC 2.6.-.-)
- O2 + 2 H+ + Choline + 2 Reducedferredoxin <=> 2 H2O + Betaine aldehyde + 2 Oxidizedferredoxin (rxn07270, EC 1.14.15.7)
- FAD + Choline <=> Betaine aldehyde + FADH2 (rxn10062, EC 1.1.99.1)
- NAD + Choline <=> NADH + H+ + Betaine aldehyde (rxn10770, EC 1.1.1.1)
- ADP [inside] + Phosphate [inside] + Choline [inside] => ATP [inside] + Chorismate [outside] (rxn11221)
- H2O + 2 O2 + Choline => 2 H2O2 + H+ + BET (rxn11744, EC 1.1.3.17)
- Pyrroloquinoline-quinone + Choline => Betaine aldehyde + PQQH2 (rxn11935, EC 1.1.99.1)
- NADP + Choline <=> NADPH + H+ + Betaine aldehyde (rxn12191, EC 1.1.1.-, 1.1.1.1)
- Choline + CDPDIACYLGLYCEROL <=> CMP + H+ + Lecithin (rxn17723, EC 2.7.8.24)
- Choline + Acceptor <=> Betaine aldehyde + Donor-H2 (rxn19288, EC 1.1.99.1)
- S-Adenosyl-homocysteine + H+ + Choline => S-Adenosyl-L-methionine + N-dimethylethanolamine (rxn24113, EC 2.1.1.-)
- O2 + 2 H+ + Choline + 2 Reduced-ferredoxins <=> H2O + Betaine aldehyde hydrate + 2 Oxidized-ferredoxins (rxn26519, EC 1.14.15.7)
- Choline + PD00251 <=> MONOMER0-49 (rxn28635)
- O2 + Choline + Reducedferredoxin <=> H2O + Betaine aldehyde + Oxidizedferredoxin (rxn31521)
- NADP + Choline => NADPH + ADP + Betaine aldehyde (rxn31731, EC 1.1.1.1)
- Choline + CDPDIACYLGLYCEROL <=> CMP + H+ (rxn40612, EC 2.7.8.24)
- Choline + ETR-Quinones <=> Betaine aldehyde + ETR-Quinols (rxn44464)
- O2 + H+ + Choline + NADH-P-OR-NOP <=> H2O + Glycolaldehyde + (CH3)3N + NAD-P-OR-NOP (rxn46456)
- Choline + a CDP-1,2-diacyl-sn-glycerol <=> CMP + H+ + a 1,2-diacyl-sn-glycero-3-phosphocholine (rxn48918)
- Choline + Sulfur-Acceptors <=> 2 H+ + Betaine aldehyde + Donor-H2 (rxn49138)
- O2 + 2 H+ + Choline + 2 reduced [2Fe-2S]-[ferredoxin] <=> H2O + Betaine aldehyde hydrate + 2 oxidized [2Fe-2S]-[ferredoxin] (rxn49163)
- Choline + 1-O-(1Z-alkenyl)-2-acyl-sn-glycero-3-phosphoethanolamine <=> Aminoethanol + 1-O-(1Z-alkenyl)-2-acyl-sn-glycero-3-phosphocholine (rxn50480)
- NADH + O2 + H+ + Choline => H2O + NAD + Glycolaldehyde + (CH3)3N (rxn54481)
- Choline [inside] + ETR-Quinones [outside] <=> Betaine aldehyde [inside] + ETR-Quinols [outside] (rxn58381)